MNXR159644: Galactolipid acylhydrolase (MGDG)(16:1(9Z)/18:1(9Z))

Reaction: 1,2-Diacyl-3-O-galactosyl-sn-glycerol(16:1(9Z)/18:1(9Z)) + 2 H2O = Galactosylglycerol + (9Z)-hexadecenoate + (9Z)-octadecenoate
Not balanced or not checked.
Compounds:
- 1,2-Diacyl-3-O-galactosyl-sn-glycerol(16:1(9Z)/18:1(9Z)) (MNXM1093369; biggM:mgdg1619Z1819Z)
- H2O (WATER; mnx:WATER), H2O, charge 0, SMILES [H]O[H]
- Galactosylglycerol (MNXM1102734; biggM:ggl)
- (9Z)-hexadecenoate (MNXM1107900; chebi:32372), C16H29O2, charge -1, SMILES CCCCCC/C=C\CCCCCCCC(=O)[O-]
- (9Z)-octadecenoate (MNXM1364393; chebi:30823), C18H33O2, charge -1, SMILES CCCCCCCC/C=C\CCCCCCCC(=O)[O-]

The same reaction in each source database:
- BiGG MGDGH_HDE_OLE_h (Galactolipid acylhydrolase (MGDG)(16:1(9Z)/18:1(9Z))): Galactosylglycerol C9H18O8 + 2 H+ + Hexadecenoate (n-C16:1) + Octadecenoate (n-C18:1) = 2 H2O H2O + 1,2-Diacyl-3-O-galactosyl-sn-glycerol(16:1(9Z)/18:1(9Z))
